Reaction: 2-octadecanoyl-sn-glycerol 3-phosphate (MNXM1370227) + octadecanoate (MNXM236) = 3-(Phosphonooxy)-1,2-propanediyl dioctadecanoate (MNXM737489) + H2O (WATER)
Not balanced or not checked.
Compounds:
- 2-octadecanoyl-sn-glycerol 3-phosphate (MNXM1370227; biggM:2odecg3p)
- octadecanoate (MNXM236; chebi:25629), C18H35O2, charge -1, SMILES CCCCCCCCCCCCCCCCCC(=O)[O-]
- 3-(Phosphonooxy)-1,2-propanediyl dioctadecanoate (MNXM737489; chebi:176709), C39H77O8P, charge 0, SMILES CCCCCCCCCCCCCCCCCC(=O)OCC(COP(=O)(O)O)OC(=O)CCCCCCCCCCCCCCCCC
- H2O (WATER; mnx:WATER), H2O, charge 0, SMILES [H]O[H]

The same reaction in each source database:
- BiGG: 2-octadecanoyl-sn-glycerol 3-phosphate + Octadecanoate (n-C18:0) = H2O H2O + 1,2-dioctadecanoyl-sn-glycerol 3-phosphate

Names: Phospholipase A1 (phosphatidate, n-C18:0) (periplasm); phospholipase A1
EC numbers: 3.1.1.32 (phospholipase A1)
Source identifiers: BiGG PLIPA1A180pp
MetaNetX MNXR146076
